SLC30A5 (UniProtKB:Q8TAD4)
Organism: Homo sapiens
Type: Gene Ontology causal activity model
Gene products: SLC30A5

Activities:
1. zinc ion transmembrane transporter activity, enabled by SLC30A5 [direct assay: PMID 11904301]
   occurs in: Golgi membrane [PMID 11904301]